LKB1 signaling events

Organism: Homo sapiens
Source: NCI-Nature Pathway Interaction Database lkb1_pathway

Outcomes:
- chromatin remodeling: positive regulators: BRG-1 (SMARCD3) {active}
- establishment of cell polarity: positive regulators: MARK2 {active, O-phospho-L-threonine at 208}
- establishment of cell polarity: positive regulators: BRSK1 {active, O-phospho-L-threonine at 205}
- establishment of cell polarity: positive regulators: Ezrin {active, O-phospho-L-threonine at 567}
- establishment of cell polarity: positive regulators: LKB1/MO25/STRADA-STRADB {form 2}
- establishment of cell polarity: positive regulators: BRSK2 {active, O-phospho-L-threonine at 174}
- Wnt receptor signaling pathway: positive regulators: LKB1/MO25/STRADA-STRADB {form 2}
- anoikis: positive regulators: p53 (TP53) {active, O-phospho-L-serine at 15}
- degradation: inhibitors (-): LKB1/CDC37/HSP90
- ATP biosynthetic process: positive regulators: AMPKK1-AMPKK2-active {active}
- tubulin complex assembly: inhibitors (-): TAU-4 (MAPT) {inactive, O-phospho-L-serine at 262}
- tubulin complex assembly: inhibitors (-): MAP2 {inactive, phosphorylated residue}
- positive regulation of CREB transcription factor activity: inhibitors (-): CRTC2 {inactive, O-phospho-L-serine at 171}
- ATP metabolic process: inhibitors (-): AMPKK1-AMPKK2-active {active}

Steps (the source gives no order; links and order are inferred where one step's product is used by another):

1. Complex assembly
STRADA-STRADB + MO25 (CAB39) + LKB1 (STK11) [nucleus] → LKB1/MO25/STRADA-STRADB {form 2} [cytoplasm]
Where:
  STRADA-STRADB = any of STRADA, STRADB
  LKB1/MO25/STRADA-STRADB {form 2} = complex of LKB1 (STK11) {active}, MO25 (CAB39), STRADA-STRADB
References, PMID: 14676191, 14511394, 14517248, 19513107, 12805220
Next: step 25, step 2, step 6, step 9, step 27, step 18, step 32, step 29, establishment of cell polarity, Wnt receptor signaling pathway

2.
SIK1 → SIK1 {active, O-phospho-L-threonine at 182}
Compartment: cytoplasm
Catalyst: LKB1/MO25/STRADA-STRADB {form 2}
References, PMID: 14976552
Next: step 5, step 3

3. Complex assembly
SIK1 {active, O-phospho-L-threonine at 182} [cytoplasm] + 14-3-3 family → SIK1/14-3-3 family [cytoplasm]
Where:
  14-3-3 family = any of YWHAH, YWHAZ, YWHAQ, YWHAS (SFN), 14-3-3 E (YWHAE), YWHAG, YWHAB
  SIK1/14-3-3 family = complex of SIK1 {active, O-phospho-L-threonine at 182}, 14-3-3 family
References, PMID: 16306228
Next: step 4

4.
CRTC2 → CRTC2 {inactive, O-phospho-L-serine at 171}
Compartment: cytoplasm
Catalyst: SIK1/14-3-3 family
References, PMID: 16817901, 16306228, 15454081
Next: positive regulation of CREB transcription factor activity

5.
p53 (TP53) → p53 (TP53) {active, O-phospho-L-serine at 15}
Catalyst: SIK1 {active, O-phospho-L-threonine at 182} [cytoplasm]
References, PMID: 19622832
Next: anoikis

6.
SIK3 → SIK3 {active, O-phospho-L-threonine at 163}
Compartment: cytoplasm
Catalyst: LKB1/MO25/STRADA-STRADB {form 2}
References, PMID: 14976552
Next: step 7

7. Complex assembly
SIK3 {active, O-phospho-L-threonine at 163} [cytoplasm] + 14-3-3 family → SIK3/14-3-3 family [cytoplasm]
Where:
  SIK3/14-3-3 family = complex of SIK3 {active, O-phospho-L-threonine at 163}, 14-3-3 family
References, PMID: 16306228
Next: step 8

8.
CRTC2 → CRTC2 {inactive, O-phospho-L-serine at 171}
Compartment: cytoplasm
Catalyst: SIK3/14-3-3 family
References, PMID: 16306228
Next: positive regulation of CREB transcription factor activity

9.
AMPKK1-AMPKK2 → AMPKK1-AMPKK2-active {active}
Compartment: cytoplasm
Catalyst: LKB1/MO25/STRADA-STRADB {form 2}
Positive regulators: the process cellular response to nutrient levels
Where:
  AMPKK1-AMPKK2 = any of AMPKK2, AMPKK1
  AMPKK1-AMPKK2-active {active} = any of AMPKK1-active {active}, AMPKK2-active {active}
References, PMID: 14985505, 14511394, 14614828, 16396636, 14976552
Next: step 10, step 13, step 16, step 17, ATP metabolic process, ATP biosynthetic process

10.
mTORC1 complex → mTORC1 complex {inactive}
Catalyst: AMPKK1-AMPKK2-active {active} [cytoplasm]
Where:
  mTORC1 complex = complex of mTOR, GBL (MLST8), Raptor (RPTOR), PRAS40 (AKT1S1)
  mTORC1 complex {inactive} = complex of mTOR, GBL (MLST8), Raptor (RPTOR) {O-phospho-L-serine at 722, O-phospho-L-serine at 792}, PRAS40 (AKT1S1)
References, PMID: 18439900
Next: step 11

11. Complex assembly
mTORC1 complex {inactive} + 14-3-3 family → mTORC1 complex/14-3-3 family {inactive}
Where:
  mTORC1 complex/14-3-3 family {inactive} = complex of mTOR, GBL (MLST8), 14-3-3 family, PRAS40 (AKT1S1), Raptor (RPTOR) {inactive, O-phospho-L-serine at 722, O-phospho-L-serine at 792}
References, PMID: 15261145, 18439900
Next: step 12

12.
Inhibitors (-): mTORC1 complex/14-3-3 family {inactive}
References, PMID: 18439900

13.
TSC1/TSC2 {form 1} → TSC1/TSC2 {form 2}
Catalyst: AMPKK1-AMPKK2-active {active} [cytoplasm]
Where:
  TSC1/TSC2 {form 1} = complex of TSC1, TSC2
  TSC1/TSC2 {form 2} = complex of TSC2 {O-phospho-L-serine at 1387}, TSC1
References, PMID: 14651849
Next: step 14

14.
TSC1/TSC2 {form 2} → TSC1/TSC2 {form 3}
Catalyst: GSK3beta {active}
Where:
  TSC1/TSC2 {form 3} = complex of TSC1, TSC2 {O-phospho-L-serine at 1379, O-phospho-L-serine at 1383, O-phospho-L-serine at 1387}
References, PMID: 16959574
Next: step 15

15.
Inhibitors (-): TSC1/TSC2 {form 3}
References, PMID: 16627617, 17991864

16.
CREB1 → CREB1 {active, O-phospho-L-serine at 133}
Catalyst: AMPKK1-AMPKK2-active {active} [cytoplasm]
References, PMID: 18063805

17. Complex assembly
Inputs: AMPKK1-AMPKK2-active {active}
Compartment: cytoplasm

18.
LKB1/MO25/STRADA-STRADB {form 2} → LKB1/MO25/STRADA-STRADB {form 1}
Compartment: cytoplasm
Catalyst: PKA (PRKACA) {active}
Where:
  LKB1/MO25/STRADA-STRADB {form 1} = complex of LKB1 (STK11) {active, O-phospho-L-serine at 428}, MO25 (CAB39), STRADA-STRADB
References, PMID: 17482549, 17482548, 10642527
Next: step 19, step 22

19.
BRSK2 → BRSK2 {active, O-phospho-L-threonine at 174}
Compartment: cytoplasm
Catalyst: LKB1/MO25/STRADA-STRADB {form 1}
References, PMID: 17482549, 17482548, 14976552, 18339622
Next: step 20, step 21, establishment of cell polarity

20.
MAP2 → MAP2 {inactive, phosphorylated residue}
Compartment: cytoplasm
Catalyst: BRSK2 {active, O-phospho-L-threonine at 174}
References, PMID: 15705853
Next: tubulin complex assembly

21.
TAU-4 (MAPT) → TAU-4 (MAPT) {inactive, O-phospho-L-serine at 262}
Compartment: cytoplasm
Catalyst: BRSK2 {active, O-phospho-L-threonine at 174}
References, PMID: 15705853, 17482548
Next: tubulin complex assembly

22.
BRSK1 → BRSK1 {active, O-phospho-L-threonine at 205}
Compartment: cytoplasm
Catalyst: LKB1/MO25/STRADA-STRADB {form 1}
References, PMID: 17482549, 17482548, 14976552, 18339622
Next: step 23, step 24, establishment of cell polarity

23.
MAP2 → MAP2 {inactive, phosphorylated residue}
Compartment: cytoplasm
Catalyst: BRSK1 {active, O-phospho-L-threonine at 205}
References, PMID: 15705853
Next: tubulin complex assembly

24.
TAU-4 (MAPT) → TAU-4 (MAPT) {inactive, O-phospho-L-serine at 262}
Compartment: cytoplasm
Catalyst: BRSK1 {active, O-phospho-L-threonine at 205}
References, PMID: 15705853, 17482548
Next: tubulin complex assembly

25. Transport with reaction
MST4 (STK26) [Golgi apparatus] → MST4 (STK26) {active} [plasma membrane]
Catalyst: LKB1/MO25/STRADA-STRADB {form 2} [cytoplasm]
References, PMID: 19386264
Next: step 26

26.
Ezrin → Ezrin {active, O-phospho-L-threonine at 567}
Compartment: brush border
Catalyst: MST4 (STK26) {active} [plasma membrane]
References, PMID: 19386264
Next: establishment of cell polarity

27.
SIK2 → SIK2 {active, O-phospho-L-threonine at 175}
Compartment: cytoplasm
Catalyst: LKB1/MO25/STRADA-STRADB {form 2}
References, PMID: 14976552
Next: step 28

28.
CRTC2 → CRTC2 {inactive, O-phospho-L-serine at 171}
Compartment: cytoplasm
Catalyst: SIK2 {active, O-phospho-L-threonine at 175}
References, PMID: 16308421, 15454081
Next: positive regulation of CREB transcription factor activity

29.
MARK2 → MARK2 {active, O-phospho-L-threonine at 208}
Compartment: cytoplasm
Catalyst: LKB1/MO25/STRADA-STRADB {form 2}
References, PMID: 14976552
Next: step 30, step 31, establishment of cell polarity

30.
MAP2 → MAP2 {inactive, phosphorylated residue}
Compartment: cytoplasm
Catalyst: MARK2 {active, O-phospho-L-threonine at 208}
References, PMID: 8631898, 7706316
Next: tubulin complex assembly

31.
TAU-4 (MAPT) → TAU-4 (MAPT) {inactive, O-phospho-L-serine at 262}
Compartment: cytoplasm
Catalyst: MARK2 {active, O-phospho-L-threonine at 208}
References, PMID: 7706316, 17573348
Next: tubulin complex assembly

32.
MARK4 → MARK4 {active, O-phospho-L-threonine at 214}
Compartment: cytoplasm
Catalyst: LKB1/MO25/STRADA-STRADB {form 2}
References, PMID: 14676191, 14976552

33. Complex assembly
LKB1 (STK11) [nucleus] + HSP90 (HSP90AA1) + CDC37 → LKB1/CDC37/HSP90
Where:
  LKB1/CDC37/HSP90 = complex of HSP90 (HSP90AA1), CDC37, LKB1 (STK11)
References, PMID: 12489981
Next: degradation

34. Complex assembly
LKB1 (STK11) + ER alpha (ESR1) → LKB1/ER alpha
Compartment: nucleus
Where:
  LKB1/ER alpha = complex of ER alpha (ESR1) {active}, LKB1 (STK11)
References, PMID: 19369417
Next: step 35, step 36, step 37

35. Gene expression
Product: TFF1 (PSEN2)
Positive regulators: LKB1/ER alpha [nucleus]
References, PMID: 19369417

36. Gene expression
Product: MYC
Positive regulators: LKB1/ER alpha [nucleus]
References, PMID: 19369417

37. Gene expression
Product: Cathepsin D (CTSD)
Positive regulators: LKB1/ER alpha [nucleus]
References, PMID: 19369417

38.
BRG-1 (SMARCD3) → BRG-1 (SMARCD3) {active}
Compartment: nucleus
Catalyst: LKB1 (STK11)
References, PMID: 11445556
Next: chromatin remodeling

39. Complex assembly
LKB1 (STK11) [nucleus] + LIP1 (STK11IP) [cytoplasm] + SMAD4 → LIP1/LKB1/SMAD4 [cytoplasm]
Where:
  LIP1/LKB1/SMAD4 = complex of LIP1 (STK11IP), SMAD4, LKB1 (STK11)
References, PMID: 11741830

40.
PEA3 (ETV4) → PEA3 (ETV4) {O-phospho-L-serine at 396}
Catalyst: LKB1 (STK11) [nucleus]
References, PMID: 16912160

Participating genes (43): AKT1S1, BRSK1, BRSK2, CAB39, CDC37, CREB1, CRTC2, CTSD, ESR1, ETV4, EZR, GSK3B, HSP90AA1, MAP2, MAPT, MARK2, MARK4, MLST8, MTOR, MYC, PRKACA, PSEN2, RPTOR, SFN, SIK1, SIK2, SIK3, SMAD4, SMARCD3, STK11, STK11IP, STK26, STRADA, STRADB, TP53, TSC1, TSC2, YWHAB, YWHAE, YWHAG, YWHAH, YWHAQ, YWHAZ